Organism: Escherichia coli K-12 MG1655
General function: viral entry into host cell
Specific function: Integrase from the cryptic lambdoic prophage e14. Integrase is necessary for integration of the phage into the host genome by site-specific recombination. In conjunction with excisionase, integrase is also necessary for excision of the prophage from the host genome.

Gene Ontology:
Function: DNA binding; DNA recombination; establishment of integrated proviral latency; integrase activity; protein heterodimerization activity; viral entry into host cell

Protein: Prophage lambda integrase (intE, b1140, UniProt P75969)